Pathway: xylene degradation
Organism: Pseudomonas putida (strain ATCC 700007 / DSM 6899 / JCM 31910 / BCRC 17059 / LMG 24140 / F1)

Class: Xenobiotic degradation

Member: Benzene 1,2-dioxygenase subunit alpha, gene bnzA (Pput_2881), UniProt A5W4F2, EC 1.14.12.3, 1.14.12.11
  benzene + NADH + O2 + H(+) = cis-1,2-dihydrobenzene-1,2-diol + NAD(+) [RHEA:13813]
  toluene + NADH + O2 + H(+) = (1S,2R)-3-methylcyclohexa-3,5-diene-1,2-diol + NAD(+) [RHEA:16737]
  Cofactors: [2Fe-2S] cluster, Fe cation
Member: Benzene 1,2-dioxygenase subunit beta, gene bnzB (Pput_2880), UniProt A5W4F1, EC 1.14.12.3, 1.14.12.11
  benzene + NADH + O2 + H(+) = cis-1,2-dihydrobenzene-1,2-diol + NAD(+) [RHEA:13813]
  toluene + NADH + O2 + H(+) = (1S,2R)-3-methylcyclohexa-3,5-diene-1,2-diol + NAD(+) [RHEA:16737]
  Cofactors: [2Fe-2S] cluster, Fe cation
  Function: Catalyzes both the oxidation of benzene and toluene. The beta subunit may be responsible for the substrate specificity of the enzyme.
